MNXR198473: Glycine N-methyltransferase

Reaction: S-adenosyl-L-homocysteine + H(+) + sarcosine = S-adenosyl-L-methionine + glycine
Mass and charge balanced.
EC numbers: 2.1.1.156 (glycine/sarcosine N-methyltransferase); 2.1.1.162 (glycine/sarcosine/dimethylglycine N-methyltransferase); 2.1.1.20 (glycine N-methyltransferase)

The same reaction in each source database:
- BiGG GNMT (Glycine N-methyltransferase): S-Adenosyl-L-homocysteine + H+ + Sarcosine C3H7NO2 = S-Adenosyl-L-methionine + Glycine
- KEGG R00367 (S-adenosyl-L-methionine:glycine N-methyltransferase): S-Adenosyl-L-methionine + Glycine <=> S-Adenosyl-L-homocysteine + Sarcosine
- MetaCyc GLYCINE-N-METHYLTRANSFERASE-RXN (ApGSMT; GMT; GSDMT; GSMT; S-adenosyl-L-methionine:sarcosine N-methyltransferase; glycine sarcosine N-methyltransferase; glycine sarcosine dimethylglycine N-methyltransferase): S-adenosyl-L-methionine + glycine => H+ + S-adenosyl-L-homocysteine + sarcosine
- Rhea 19937: glycine + S-adenosyl-L-methionine = sarcosine + S-adenosyl-L-homocysteine + H(+)
- ModelSEED rxn00270 (S-Adenosyl-L-methionine:glycine N-methyltransferase; GNMT; R00367; S-Adenosyl-L-methionine:glycine methyltransferase; S-adenosyl-L-methionine:glycine N-methyltransferase; S-adenosyl-L-methionine:glycine methyltransferase; glycine N-methyltransferase; glycine methyltransferase): S-Adenosyl-L-methionine + Glycine = S-Adenosyl-homocysteine + H+ + Sarcosine
- VMH GNMT: S-Adenosyl-L-methionine + Glycine => h + S-Adenosyl-L-homocysteine + Sarcosine
